Organism: Saccharomyces cerevisiae S288C
Source: CYC2008 curated catalogue

Subunits:
1. BUR2
2. SGV1

Method: Two-hybrid,Affinity Capture-Western
References: PMID 10982824

Complex: Sgv1p/Bur2p complex